Relations of Homo sapiens 5-hydroxyisouric acid in Recon X, through Pathway Commons
These relations were computed from reaction records, so a cited paper may support only one of the underlying steps.

5-hydroxyisouric acid is produced from allantoin [PMID 8248161, 11342423].
5-hydroxyisouric acid is used to produce allantoin [PMID 8248161, 11342423].